Roles of glial ion transporters in ischemic brain damage
Roles of glial ion transporters in brain diseases. Shanshan Song, et al. Glia. ;68(3):472-494. PMC6957693, F1

Roles of glial ion transporters in ischemic brain damage. Ischemic stroke results in an immediate marked reductions of intracellular pH (pHi) as a consequence of oxygen depletion, which necessitates a switch from aerobic metabolism to anaerobic glycolysis, leading to generation of intracellular lactic acid as well as protons. Several ion transporters/exchangers in astrocytes, microglia, and/or oligodendrocytes are activated to prevent the pHi dysregulation. In astrocytes, Na+–HCO3− cotransporter (NBC) transports HCO3− to alkalinize pHi. Stimulation of Na+/H+ exchanger isoform-1 (NHE1) extrudes H+ in exchange of Na+ influx, which leads to astrocytic swelling and disruption of astrocytic end-feet function at the blood-brain barrier (BBB), and contributes to inflammation by secretion of various cytokines. The increased Na+ overload triggers the reversal operation of Na+/Ca2+ exchanger (NCXrev) and causes intracellular overload of Ca2+, and reduces glutamate uptake via the Na+-dependent excitatory amino acid transporter (EAAT). Astrocytic Na+–K+–Cl− cotransporter (NKCC1) activation also contributes to astrocyte swelling and cascade events as described above. In microglia, NHE1 maintains the optimal pHi for NADPH oxidase (NOX2) activation, together with NCXrev activation, promoting the release of reactive oxygen species (ROS) and contributes to oxidative injury. In oligodendrocytes, NKCC1 is activated via the upstream WNK-SPAK/OSR1 pathway, and triggers NCXrev function and enhances excitotoxicity and apoptosis. Taken together, NHE1, NCX, NKCC1, and NBC play important roles in regulation of astrocytic, microglial, and oligodendrocytic functions in response to ischemic stroke
